Reaction: gamma-carotene (MNXM1048) + H2O (WATER) = 1'-hydroxy-gamma-carotene (MNXM5397)
Mass and charge balanced.
Compounds:
- gamma-carotene (MNXM1048; chebi:27740), C40H56, charge 0, SMILES CC(C)=CCC/C(C)=C/C=C/C(C)=C/C=C/C(C)=C/C=C/C=C(C)/C=C/C=C(C)/C=C/C1=C(C)CCCC1(C)C
- H2O (WATER; mnx:WATER), H2O, charge 0, SMILES [H]O[H]
- 1'-hydroxy-gamma-carotene (MNXM5397; chebi:80133), C40H58O, charge 0, SMILES CC1=C(/C=C/C(C)=C/C=C/C(C)=C/C=C/C=C(C)/C=C/C=C(C)/C=C/C=C(\C)CCCC(C)(C)O)C(C)(C)CCC1

The same reaction in each source database:
- KEGG: gamma-Carotene + H2O <=> 1'-Hydroxy-gamma-carotene
- MetaCyc: 1'-hydroxy-gamma-carotene <= gamma-carotene + H2O
- ModelSEED: H2O + gamma-Carotene = 1'-Hydroxy-gamma-carotene
- ModelSEED: 1'-hydroxy-gamma-carotene = H2O + gamma-Carotene

Names: lycopene hydro-lyase (1-hydroxy-1,2-dihydrolycopene-forming); Maltodextrin glucosidase (maltotriose); Maltose:orthophosphate 1-beta-D-glucosyltransferase; Maltose:phosphate 1-beta-D-glucosyltransferase; R07516; maltose:phosphate 1-beta-D-glucosyltransferase; maltosephosphorylase; maltose phosphorylase; alpha-glucosidase; carotenoid 1,2-hydratase
EC numbers: 2.4.1.8 (maltose phosphorylase); 3.2.1.20 (alpha-glucosidase); 4.2.1.131 (carotenoid 1,2-hydratase)
Source identifiers: KEGG R07516, MetaCyc RXN-16055, ModelSEED rxn07347, ModelSEED rxn47325
MetaNetX MNXR111137
